N1a-N1b:*-C1a:C1a-C1a
KEGG reaction class RC00556 (atom-type changes at the reaction centre, the different atoms and the matched atoms)

## Substrate-product pairs
* Methylamine / Dimethylamine

## Reactions
* Dimethylamine + NADPH + H+ + Oxygen <=> Methylamine + Formaldehyde + NADP+ + H2O (R11805)
* Dimethylamine + H2O + Electron-transferring flavoprotein <=> Methylamine + Formaldehyde + Reduced electron-transferring flavoprotein (R01588)
* Dimethylamine + Co(I) corrinoid protein <=> Methylamine + Methyl-Co(III) corrinoid protein (R10015)
* Dimethylamine + Coenzyme M <=> 2-(Methylthio)ethanesulfonate + Methylamine (R09999)

## Pathways
* Methane metabolism (rn00680)
* Metabolic pathways (rn01100)
* Microbial metabolism in diverse environments (rn01120)
* Carbon metabolism (rn01200)

## Orthologs
* dimethylamine/trimethylamine dehydrogenase [EC:1.5.8.1 1.5.8.2] (K00317)
* [methyl-Co(III) methylamine-specific corrinoid protein]:coenzyme M methyltransferase [EC:2.1.1.247] (K14082)
* dimethylamine---corrinoid protein Co-methyltransferase [EC:2.1.1.249] (K16178)
* dimethylamine corrinoid protein (K16179)
